3-hydroxyisobutyrate dehydrogenase, mitochondrial (gene HIBADH, UniProt P31937, HMDBP00395, locus 7p15.2); also called HIBADH

Organism: Homo sapiens
EC: 1.1.1.31
Location: Mitochondrion
General function: Involved in 3-hydroxyisobutyrate dehydrogenase activity
Domains: NAD_binding_2 (PF03446)

Reactions
reaction R05066 (experimental data)

Pathways
2-Methyl-3-Hydroxybutryl CoA Dehydrogenase Deficiency (SMP00137); 3-Hydroxy-3-Methylglutaryl-CoA Lyase Deficiency (SMP00138); 3-hydroxyisobutyric acid dehydrogenase deficiency (SMP00521); 3-hydroxyisobutyric aciduria (SMP00522); 3-Methylcrotonyl Coa Carboxylase Deficiency Type I (SMP00237); 3-Methylglutaconic Aciduria Type I (SMP00139); 3-Methylglutaconic Aciduria Type III (SMP00140); 3-Methylglutaconic Aciduria Type IV (SMP00141); Beta-Ketothiolase Deficiency (SMP00173); Isobutyryl-coa dehydrogenase deficiency (SMP00523); Isovaleric acidemia (SMP00524); Isovaleric Aciduria (SMP00238); Maple Syrup Urine Disease (SMP00199); Methylmalonate Semialdehyde Dehydrogenase Deficiency (SMP00384); Methylmalonic Aciduria (SMP00200); Propionic Acidemia (SMP00236); Valine, leucine and isoleucine degradation (map00280); Valine, leucine and isoleucine degradation (map00280)

Associated metabolites
(S)-3-Hydroxyisobutyric acid; 2-Methyl-3-oxopropanoic acid; NAD; NADH; (S)-Methylmalonic acid semialdehyde; Hydrogen Ion

Gene Ontology
Biological process: branched-chain amino acid catabolic process; cellular nitrogen compound metabolic process; pentose-phosphate shunt; valine metabolic process
Cellular component: mitochondrial matrix
Function: phosphogluconate dehydrogenase (decarboxylating) activity; 3-hydroxyisobutyrate dehydrogenase activity; oxidoreductase activity, acting on the ch-oh group of donors, nad or nadp as acceptor; coenzyme binding; oxidoreductase activity, acting on ch-oh group of donors; binding; nucleotide binding; catalytic activity; cofactor binding; oxidoreductase activity; nad or nadh binding
Molecular function: phosphogluconate dehydrogenase (decarboxylating) activity; NAD binding; 3-hydroxyisobutyrate dehydrogenase activity
Process: metabolic process; cellular metabolic process; small molecule metabolic process; alcohol metabolic process; monosaccharide metabolic process; hexose metabolic process; glucose metabolic process; oxidation reduction; glucose catabolic process; cellular amino acid and derivative metabolic process; cellular amino acid metabolic process; branched chain family amino acid metabolic process; valine metabolic process; pentose-phosphate shunt

References
PMID 15489334, PMID 8313870, PMID 12853948